Anti-Inflammatory and Anticancer Effects of Microalgal Carotenoids
Anti-Inflammatory and Anticancer Effects of Microalgal Carotenoids. Javier Ávila-Román, et al. Mar Drugs. 2021 Oct;19(10):531. PMC8539290, F2

Carotenoids’ interaction on major signaling pathways implicated in inflammation or cancer. The figure shows the bioactivity of the carotenoids for different type of cells. Red arrows show the effect of the presence of ROS on several activities in the cell; dashed orange arrow refers to the detoxification pathway that is triggered when ROS are produced; pink arrows show the interconnections of different mediators; orange arrows refer to the bioactivities produced by the different microalgal carotenoids.

Text mining of the figure suggests these Homo sapiens genes: MMP12, BAX, CASP9, DDT, TRAF2, ICAM1, VCAM1, NIT2
